SgaR regulon
Streptococcus gallolyticus UCN34, RegPrecise 3

Biological process: Ascorbate utilization
Effector: HPr, phosphocarrier protein; SgaB, ascorbate-specific PTS system EIIB component
Regulator family: BglG
Regulator locus tag: GALLO_2121
Regulog: SgaR - Streptococcaceae
Regulator type: Transcription factor
Regulation mode: repressor
Size: 6 genes in 1 operons
Method: comparative genomics reconstruction; positions are relative to the first gene's start codon

Regulated operons:
- sgaT-sgaB-sgaC-sgaH-sgaU-sgaE. Site: CACACTTCCTTGTGTT at -100 (score 5). Genes: sgaT (GALLO_2127): Ascorbate-specific PTS system, EIIC component; sgaB (GALLO_2126): Ascorbate-specific PTS system, EIIB component (EC 2.7.1.69); sgaC (GALLO_2125): Ascorbate-specific PTS system, EIIA component (EC 2.7.1.-); sgaH (GALLO_2124): 3-keto-L-gulonate 6-phosphate decarboxylase; sgaU (GALLO_2123): L-xylulose 5-phosphate 3-epimerase (EC 5.1.3.-); sgaE (GALLO_2122): L-ribulose-5-phosphate 4-epimerase (EC 5.1.3.4).
